Possible Homo sapiens genes, matched automatically to the figure's text: WNT2, SRC, CTNNB1

Caption: Proposed mechanism for MCME-mediated inhibition against migration of CL1 cells. The effect of MCME is mediated by both Src/FAK and Wnt signaling pathways. MCME reduces the expression and activation of Src and FAK, leading to the decreased expression of Akt which regulates the phosphorylation of GSK-3β. MCME-induced inactivation of GSK-3β is also regulated by the increased Wnt-2 after treatment. Declined expressions of β-catenin and MMPs demonstrate that antimetastatic activity of MCME-treated CL1 cells is mainly mediated through Src/FAK/Akt, but not Wnt-2/GSK-3β, pathway to inhibit β-catenin from entering the nucleus. In conclusion, Src, FAK, PI3K/Akt, and β-catenin are involved in the critical pathway to inhibit the metastasis through the downregulation of MMPs on MCME-treated CL1 cells.
Paper: Antimigratory Effects of the Methanol Extract from Momordica charantia on Human Lung Adenocarcinoma CL1 Cells. Hsue-Yin Hsu, et al. Evid Based Complement Alternat Med. 2012;2012:819632. PMC3535856, F6
Pathway figure: Proposed mechanism for MCME-mediated inhibition against migration of CL1 cells
